Relations of Homo sapiens RIN1 in PhosphoSitePlus, through Pathway Commons

RIN1 has its phosphorylation controlled by PRKD1 [PMID 11784866, 15728188, 18491316, 18669648, 20736484, 21209314 and 12 more]; PRKD2 [PMID 20736484, 21209314, 27137893].